MNXR101066: Lidocaine amidohydrolase

Reaction: N,N-diethylglycine + 2,6-dimethylaniline = lidocaine + H2O
Mass and charge balanced.
Compounds:
- N,N-diethylglycine (MNXM12330; chebi:80633), C6H13NO2, charge 0, SMILES CCN(CC)CC(=O)O
- 2,6-dimethylaniline (MNXM2917; chebi:28738), C8H11N, charge 0, SMILES CC1=CC=CC(C)=C1N
- lidocaine (MNXM91637; chebi:6456), C14H22N2O, charge 0, SMILES CCN(CC)CC(=O)NC1=C(C)C=CC=C1C
- H2O (WATER; mnx:WATER), H2O, charge 0, SMILES [H]O[H]
EC numbers: 3.1.1.1 (carboxylesterase)

The same reaction in each source database:
- BiGG LIDOAMH (Lidocaine amidohydrolase): H+ + 2,6-Dimethylaniline + N,N-Diethylglycine = H2O H2O + Lidocaine
- KEGG R08300 (lidocaine amidohydrolase): Lidocaine + H2O <=> 2,6-Dimethylaniline + N,N-Diethylglycine
- ModelSEED rxn11828 (Lidocaine amidohydrolase; R08300; lidocaine amidohydrolase): H2O + Lidocaine = H+ + 2,6-DMA + N,N-Diethylglycine
- ModelSEED rxn34682 (lidocaine amidohydrolase; Lidocaine amidohydrolase; R_LIDOAMH): H2O + Lidocaine = H+ + 2,6-DMA + N,N-Diethylglycine
